LtbR - Bifidobacteriaceae
Bifidobacteriaceae, RegPrecise 3

Biological process: Leucine biosynthesis
Regulator family: IclR
Regulator type: Transcription factor
Regulation mode: repressor
Genomes: Bifidobacterium longum NCC2705 (3 genes); Bifidobacterium adolescentis ATCC 15703 (3 genes); Bifidobacterium longum subsp. infantis ATCC 15697 (3 genes); Bifidobacterium bifidum NCIMB 41171 (3 genes); Bifidobacterium dentium Bd1 (3 genes); Bifidobacterium animalis subsp. lactis AD011 (3 genes); Bifidobacterium breve DSM 20213 (3 genes); Bifidobacterium angulatum DSM 20098 (1 genes); Bifidobacterium gallicum DSM 20093 (4 genes)
Most common sites: CATCTCACATAGTGAAATA, TATTTCACTATGTGAGATG, CATCTCACATATTGAAATG, CATTTCAATATGTGAGATG, CATCTCACATAGTGAAATG, CATCTCACATAATGAAATG

Regulated gene orthologs, most conserved first:
- leuC (3-isopropylmalate dehydratase large subunit (EC 4.2.1.33)): 9 of 9 genomes (BL1262, BAD_0179, Blon_2325, BbifN4_010100000599, BDP_0268, BLA_0229, BIFBRE_00111, BIFANG_00091, BIFGAL_00073)
- leuD (3-isopropylmalate dehydratase small subunit (EC 4.2.1.33)): 8 of 9 genomes (BL1263, BAD_0180, Blon_2324, BbifN4_010100000604, BDP_0269, BLA_0230, BIFBRE_00112, BIFGAL_00072)
- ltbR (Leucine biosynthesis transcriptional regulator LtbR, IclR family): 8 of 9 genomes (BL1261, BAD_0178, Blon_2326, BbifN4_010100000594, BDP_0267, BLA_0228, BIFBRE_00110, BIFGAL_00075)
